Type: peptide

Targets:
1. ADGRL1 [Adgrl1] (agonist, full agonist; pKd 9.6-9.8; rat; PMID 9208860, 12782639)
2. ADGRL2 [Adgrl2] (agonist, full agonist; pKd 8.9; rat; PMID 10026162)
3. ADGRL3 [Adgrl3] (agonist; rat; PMID 8798521)

Ligand: α-latrotoxin